Targeting B-cell receptor signaling in leukemia and lymphoma: how and why?
Targeting B-cell receptor signaling in leukemia and lymphoma: how and why?. John C Allen, et al. Int J Hematol Oncol. 2016 May;5(1):37-53. PMC6171999, F1

Schematic of the B-cell receptor signaling pathway. (A) Antigen engagement initiates receptor clustering and facilitates Lyn-medated phosphorylation of tyrosines within CD79 and CD19. In chronic lymphocytic leukemia, the SFK Lck mediates phosphorylation of CD79. (B) Syk binds to phospho-tyrosine residues within the ITAM of CD79 and is activated. Adaptor proteins such as BLNK, LAB, NCK, BCAP and Grb2 associate with phospho-tyrosines outside the ITAM on CD79. Proteins such as BLNK and BCAP are substrates of Syk. (C) Phospho-tyrosine residues within BCAP and CD19 attract the regulatory subunit of PI3Kδ leading to the activation of catalytic p110. PI(4,5)P2 is converted to PI(3,4,5)P3 which attracts PH domain containing proteins such as BTK, PLCγ2, Akt and Vav to the plasma membrane. (D) Phospho-tyrosine residues within BLNK act as a scaffold for membrane-associated BTK and PLCγ2, facilitating activation of the former to phosphorate and activate the latter. This catalyzes distal signaling pathway activation leading to NF-κB, JNK and ERK activation. (E) Further distal signals include activation of Vav leading to cytoskeletal rearrangement, and of Akt leading to activation of mTORC1 and inhibition of FoxO.CLL: Chronic lymphocytic leukemia; DLBCL: Diffuse large B-cell lymphoma; FL: Follicular lymphoma; ITAM: Immuno-receptor tyrosine-based activation motifs; MCL: Mantle cell lymphoma.

Text mining of the figure suggests these Homo sapiens genes: BCR, LYN, BLNK, BTK, GRB2, RAC2, RAC1, TAM
